Regulon: NagQ regulon
Organism: Caulobacter sp. K31
Source: RegPrecise 3
Regulator type: Transcription factor
Regulation mode: repressor
Size: 4 genes in 2 operons
Method: comparative genomics reconstruction; positions are relative to the first gene's start codon
Biological process: N-acetylglucosamine utilization
Effector: N-acetylglucosamine
Regulator family: GntR/Others
Regulator locus tag: Caul_0291
Regulog: NagQ - Caulobacterales

Regulated operons:
Operon nagQ-nagB2-nagA
  Sites: AAGCCCAATTCGATACCA at -203 (score -0.9); AAGGCCAAAAAAGAACCA at -108 (score -0.3)
  nagQ (Caul_0291): Transcriptional regulator of N-Acetylglucosamine utilization, GntR family
  nagB2 (Caul_0290): Glucosamine-6-phosphate deaminase [isomerizing], alternative (EC 3.5.99.6)
  nagA (Caul_0289): N-acetylglucosamine-6-phosphate deacetylase (EC 3.5.1.25)
Operon omp_nag
  Sites: TGGTTCTTTTTTGGCCTT at -162 (score 4.7); TGGTATCGAATTGGGCTT at -67 (score 4.5)
  omp_nag (Caul_0292): N-acetylglucosamine-regulated TonB-dependent outer membrane receptor
